FBXW11 (Homo sapiens): relations recorded in Comparative Toxicogenomics Database
This database curates links between chemicals and genes. Its gene-to-gene pairs are inferred by rule, often only because both genes are linked to the same chemical, so the cited papers may not show a direct effect.

FBXW11 has its state changed by AQP7 [PMID 11972053, 32406909]; AQP9 [PMID 11972053, 19341753, 32406909]; AS3MT [PMID 28537708, 32406909]; CTSL [PMID 23968587, 32406909]; GSTO1 [PMID 16930657, 32406909]; PNP [PMID 12928150, 19248796, 32406909]; SLCO1B1 [PMID 16479312, 32406909].
FBXW11 is affected by 4,4'-sulfonyldiphenol [PMID 31601247]; CGP 52608 [PMID 28238834]; FR900359 [PMID 37730182]; arsenite(3-) [PMID 32406909]; benzo[a]pyrene [PMID 27901495]; benzo[a]pyrene diol epoxide I [PMID 19150397]; bisphenol A [PMID 31601247]; cadmium dichloride [PMID 26472689]; caffeine [PMID 35688186]; copper(II) sulfate [PMID 19549813]; gallic acid [PMID 34408198]; paracetamol [PMID 21420995]; sunitinib [PMID 31533062].
FBXW11 is in a complex with G3BP1; RORA.